Possible Mus musculus genes, matched automatically to the figure's text: Jak3, Stat3, Apk

Caption: Two possible mechanisms of programmed cell death ligand 1 (PD‐L1) regulation in Epstein‐Barr virus (EBV)‐positive nasopharyngeal carcinoma (NPC). Upregulation of PD‐L1 is mediated by 2 mechanisms. One is the latent membrane protein 1 (LMP1)‐mediated oncogenic pathway, which is independent of inflammatory signals in the tumor microenvironment. The other is the γ‐interferon (IFN‐γ) mediated inflammatory pathway, which depends on an antiviral and antitumor immune response. IKK, IκB kinase; NF‐κB, nuclear factor‐κB; PD‐1, programmed cell death protein‐1; STAT, signal transducer and activator of transcription
Paper: Modulation of the tumor microenvironment by Epstein‐Barr virus latent membrane protein 1 in nasopharyngeal carcinoma. Tomokazu Yoshizaki, et al. Cancer Sci. 2018 Feb;109(2):272-278. PMC5797826, F2
Pathway figure: Two possible mechanisms of programmed cell death ligand 1 (PD‐L1) regulation in Epstein‐Barr virus (EBV)‐positive nasopharyngeal carcinoma (NPC)
